Compound: 6-Pentadecylsalicylic acid
KEGG compound C10759
Also called: Anacardic acid

Properties
Formula: C22H36O3
Exact mass: 348.2664
Mol weight: 348.52

Classification
Lipids > PK  Polyketides > PK15 Phenolic lipids > PK1504 Anacardic acids and derivatives

Cross-references
CAS: 16611-84-0
PubChem: 12942
ChEBI: 2696
LIPIDMAPS: LMPK15040002
KNApSAcK: C00002635
J-GLOBAL: J167.336J
